L-isoleucine biosynthesis in Brucella ovis (strain ATCC 25840 / 63/290 / NCTC 10512)

Class: Amino-acid biosynthesis

Sub-pathway: L-isoleucine from 2-oxobutanoate
Step 2 of 4: Ketol-acid reductoisomerase (NADP(+)), gene ilvC (BOV_1337), UniProt A5VRC9, EC 1.1.1.86
  (2R)-2,3-dihydroxy-3-methylbutanoate + NADP(+) = (2S)-2-acetolactate + NADPH + H(+) [RHEA:22068]
  (2R,3R)-2,3-dihydroxy-3-methylpentanoate + NADP(+) = (S)-2-ethyl-2-hydroxy-3-oxobutanoate + NADPH + H(+) [RHEA:13493]
  Cofactors: Mg(2+)
  Function: Involved in the biosynthesis of branched-chain amino acids (BCAA). Catalyzes an alkyl-migration followed by a ketol-acid reduction of (S)-2-acetolactate (S2AL) to yield (R)-2,3-dihydroxy-isovalerate. In the isomerase reaction, S2AL is rearranged via a Mg-dependent methyl migration to produce 3-hydroxy-3-methyl-2-ketobutyrate (HMKB). In the reductase reaction, this 2-ketoacid undergoes a metal-dependent reduction by NADPH to yield (R)-2,3-dihydroxy-isovalerate.
  Evidence for the pathway: by sequence model
Step 3 of 4: Dihydroxy-acid dehydratase, gene ilvD (BOV_0097), UniProt A5VN43, EC 4.2.1.9
  (2R)-2,3-dihydroxy-3-methylbutanoate => 3-methyl-2-oxobutanoate + H2O [RHEA:24809]
  (2R,3R)-2,3-dihydroxy-3-methylpentanoate => (S)-3-methyl-2-oxopentanoate + H2O [RHEA:27694]
  Cofactors: [2Fe-2S] cluster, Mg(2+)
  Function: Functions in the biosynthesis of branched-chain amino acids. Catalyzes the dehydration of (2R,3R)-2,3-dihydroxy-3-methylpentanoate (2,3-dihydroxy-3-methylvalerate) into 2-oxo-3-methylpentanoate (2-oxo-3-methylvalerate) and of (2R)-2,3-dihydroxy-3-methylbutanoate (2,3-dihydroxyisovalerate) into 2-oxo-3-methylbutanoate (2-oxoisovalerate), the penultimate precursor to L-isoleucine and L-valine, respectively.
  Evidence for the pathway: by sequence model
